Dimethyl Sulfoxide
Danio rerio, Comparative Toxicogenomics Database, MeSH D004121

Dimethyl Sulfoxide results in increased expression of mRNA:
- aldocb, ampd3b, cs, ctsba, dlx5a, eef2b, hsp90aa1.1, hspa8, idh1, klhl24a, klhl41b, krt8, mybpc1, myh6, myl12.1, myom1a, pgam2, prpf3, psmd12, pvalb2, rxrba, sox1b, tnni2a.4, tpi1b, tpma, twsg1b, ube2ib (PMID 22169935)

Dimethyl Sulfoxide results in decreased expression of mRNA:
- amt, auh, cebpg, ek1, ell2, glsb, ica1, ilf3b, jak1, kifbp, l1camb, ptf1a, rev3l, rps21, st3gal2, tll1, uap1, uckl1a (PMID 22169935)

Dimethyl Sulfoxide results in decreased activity of protein:
- ache (PMID 29870745)
